Pathway figure: Bone formation by miRNAs
Paper: Differential Expression of Non-Coding RNAs in Stem Cell Development and Therapeutics of Bone Disorders. Anurag Mishra, et al. Cells. 2023 Apr;12(8). PMC10137108, F2
Possible Homo sapiens genes, matched automatically to the figure's text: MIR370, RUNX2, SOST

Caption: Regulation of bone formation by miRNAs. Various miRNAs play a regulatory role (activation or inhibition) in the differentiation of mesenchymal stem cells towards the formation of bone cells such as osteoblasts and osteocytes. The miRNAs regulate various molecules involved in signaling pathways, like Wnt, BMP2, DLX5, RUNX2, OSX, RANKL, SOST, and OPG, in osteogenesis (bone formation) and osteoclastogenesis (bone resorption).
